Left side:
- (R)-4'-phosphopantetheine sulfonate [(R)-4'-phosphopantetheine sulfonate(3−)]: CHEBI:177300; formula C11H20N2O10PS, charge -3; SMILES CC(C)(COP(=O)([O-])[O-])[C@@H](O)C(=O)NCCC(=O)NCCS(=O)(=O)[O-]
- H2O [water]: CHEBI:15377; formula H2O, charge 0; SMILES O
Right side:
- (R)-pantetheine sulfonate [(R)-pantetheine sulfonate(1−)]: CHEBI:177301; formula C11H21N2O7S, charge -1; SMILES CC(C)(CO)[C@@H](O)C(=O)NCCC(=O)NCCS(=O)(=O)[O-]
- phosphate [hydrogenphosphate]: CHEBI:43474; formula HO4P, charge -2; SMILES O=P([O-])([O-])O
Reaction SMILES (left to right): CC(C)(COP(=O)([O-])[O-])[C@@H](O)C(=O)NCCC(=O)NCCS(=O)(=O)[O-].[H]O[H]>>CC(C)(CO)[C@@H](O)C(=O)NCCC(=O)NCCS(=O)(=O)[O-].O=P([O-])([O-])O
Status: approved, chemically balanced.

Enzymes curated in Swiss-Prot (7 proteins, 7 organisms):
- Arabidopsis thaliana (Mouse-ear cress): PANK2, Pantothenate kinase 2 (Q8L5Y9; physiological direction left-to-right; experimental; PMID:27322068)
- Homo sapiens (Human): PANK4, 4'-phosphopantetheine phosphatase (Q9NVE7; physiological direction left-to-right; experimental; PMID:27322068)
- Macaca fascicularis (Crab-eating macaque) (Cynomolgus monkey): PANK4, 4'-phosphopantetheine phosphatase (Q4R4U1; physiological direction left-to-right; by similarity)
- Mus musculus (Mouse): Pank4, 4'-phosphopantetheine phosphatase (Q80YV4; physiological direction left-to-right; by similarity)
- Oryza sativa subsp. japonica (Rice): Os09g0533100, Pantothenate kinase 2 (Q0J035; physiological direction left-to-right; by similarity)
- Pongo abelii (Sumatran orangutan) (Pongo pygmaeus abelii): PANK4, 4'-phosphopantetheine phosphatase (Q5R5F8; physiological direction left-to-right; by similarity)
- Rattus norvegicus (Rat): Pank4, 4'-phosphopantetheine phosphatase (Q923S8; physiological direction left-to-right; by similarity)

Literature: PMID:27322068

These participants make up RHEA:68336: (R)-4'-phosphopantetheine sulfonate + H2O = (R)-pantetheine sulfonate + phosphate
